(4R)-4-[(E)-2-butenyl]-4-methyl-L-threonine biosynthesis

Organisms with evidence: not recorded in this copy
Source: MetaCyc

Steps:
1. reaction without a stored equation (RXN-23777)
2. reaction without a stored equation (RXN-23778)
3. reaction without a stored equation (RXN-23779)
4. reaction without a stored equation (RXN-23780)
5. reaction without a stored equation (RXN-23781)

Identifier: PWY-8441
Synonyms: (4R)-4-[(E)-2-butenyl]-4-methyl-L-threonine biosynthesis,2-Bmt biosynthesis; (2S,3R,4R,6E)-3-hydroxy-4-methyl-2-amino-6-octenoate
Pathway class: Other Amino Acid Biosynthesis
Expected taxonomic range: Fungi
